Organism: Homo sapiens

Regulation collected from pathway and interaction resources:
1. KLRK1 (NKG2-D type II integral membrane protein) acts on [this gene product] [Cellinker, HINT, IntAct; PMID 23679194, 28559451, 19658097]

Intercellular roles and location: adhesion, cell adhesion, cell surface, cell surface ligand, extracellular, intracellular, ligand, plasma membrane, transmembrane

Target: RAET1L
Identifier: Q5VY80
Protein name: UL16-binding protein 6